Reaction: tridecanoic acid (MNXM22174) [side 1] = tridecanoic acid (MNXM22174) [side 2]
Mass and charge balanced. Transport between compartments.
Compounds:
- tridecanoic acid (MNXM22174; chebi:45919), C13H26O2, charge 0, SMILES CCCCCCCCCCCCC(=O)O

The same reaction in each source database:
- BiGG: Tridecanoic Acid [model boundary] = Tridecanoic Acid [extracellular]
- BiGG: Tridecanoic Acid [cytosol] = Tridecanoic Acid [extracellular]
- VMH: Tridecanoic acid [extracellular] => Tridecanoic acid [cytosol]
- VMH: Tridecanoic acid [lysosome] => Tridecanoic acid [cytosol]

Names: EX M03051; HMR 0191

Source identifiers: BiGG EX_M03051_e, BiGG HMR_0191, VMH HMR_0191, VMH HMR_9795
MetaNetX MNXR156632
